Argininosuccinate synthetase (ASS)-negative cell death induced by arginine deprivation
Arginine Metabolism in Bacterial Pathogenesis and Cancer Therapy. Lifeng Xiong, et al. Int J Mol Sci. 2016 Mar;17(3):363. PMC4813224, F3

Schematic representation of argininosuccinate synthetase (ASS)-negative cell death induced by arginine deprivation. In ASS-negative cells, arginine cannot synthesize so arginine depletion by ADI or arginase would induce a quick response of cell autophagy by the mammalian Target of Rapamycin (mTOR) or MEK-ERK pathway. Autophagy could recycle limited arginine and prevent apoptosis as a survival response in the short term. Instead, in long-term arginine deprivation, autophagy would contribute to caspase-independent (CASP-IND) cell death and caspase dependent (CASP-DEP) apoptosis could also happen. The dashed lines ( and ) means the reactions are dependent on the availability of enzymes (panel A) or the reactions have not yet confirmed by experiments (panel B). MEK: mitogen-activated protein kinase, also known as extracellular signal-regulated kinase kinase; ERK: extracellular signal-regulated kinase.

Text mining of the figure suggests these Homo sapiens genes: ASL, BAX, MTOR
